Urea degradation in Prochlorococcus marinus (strain MIT 9301)

Class: Nitrogen metabolism

Sub-pathway: CO(2) and NH(3) from urea (urease route)
Step 1 of 1: Urease subunit gamma, gene ureA (P9301_08911), UniProt A3PCN9, EC 3.5.1.5
  urea + 2 H2O + H(+) = hydrogencarbonate + 2 NH4(+) [RHEA:20557]
  Location: Cytoplasm
  Evidence for the pathway: by sequence model
Step 1 of 1: Urease subunit beta, gene ureB (P9301_08921), UniProt A3PCP0, EC 3.5.1.5
  urea + 2 H2O + H(+) = hydrogencarbonate + 2 NH4(+) [RHEA:20557]
  Location: Cytoplasm
  Evidence for the pathway: by sequence model
Step 1 of 1: Urease subunit alpha, gene ureC (P9301_08931), UniProt A3PCP1, EC 3.5.1.5
  urea + 2 H2O + H(+) = hydrogencarbonate + 2 NH4(+) [RHEA:20557]
  Cofactors: Ni cation
  Location: Cytoplasm
  Evidence for the pathway: by sequence model
